Organism: Escherichia coli K-12 MG1655
Source: ECMDB

Proteins:
Aspartate aminotransferase (aspC, b0928, P00509); Branched-chain-amino-acid aminotransferase (ilvE, b3770, P0AB80); P-protein (pheA, b2599, P0A9J8)

Metabolites:
Carbon dioxide; Chorismate; Hydrogen ion; L-Glutamate; L-Phenylalanine; Oxoglutaric acid; Phenylpyruvic acid; Prephenate; Water

Reactions of these enzymes among the pathway's metabolites:
1. Chorismate => Prephenate; enzyme: P-protein (pheA)
2. Prephenate + Hydrogen Ion => Carbon dioxide + Water + Phenylpyruvic acid; enzyme: P-protein (pheA)

Pathway: phenylalanine biosynthesis (PW000807)